RHEA:85187: 7-iminomethyladenylyl-7-carbaguanine = 7-cyano-7-carbaguanine + AMP + H(+) (part 3 of 3)

Left side:
- 7-iminomethyladenylyl-7-carbaguanine [7-iminomethyladenylyl-7-carbaguanine(1−)]: CHEBI:234257; formula C17H18N10O8P, charge -1; SMILES N=C(OP(=O)([O-])OC[C@H]1O[C@@H](n2cnc3c(N)ncnc32)[C@H](O)[C@@H]1O)c1c[nH]c2nc(N)[nH]c(=O)c12
Right side:
- 7-cyano-7-carbaguanine [7-cyano-7-deazaguanine]: CHEBI:45075; formula C7H5N5O, charge 0; SMILES N#Cc1c[nH]c2nc(N)[nH]c(=O)c12
- AMP [adenosine 5'-monophosphate(2−)]: CHEBI:456215; formula C10H12N5O7P, charge -2; SMILES Nc1ncnc2c1ncn2[C@@H]1O[C@H](COP(=O)([O-])[O-])[C@@H](O)[C@H]1O
- H(+) [hydron]: CHEBI:15378; formula H, charge 1; SMILES [H+]
Reaction SMILES (left to right): N=C(OP(=O)([O-])OC[C@H]1O[C@@H](N2/C=N\C3=C2N=CN=C3N)[C@H](O)[C@@H]1O)C1=CNC2=C1C(=O)N/C(N)=N\2>>N#CC1=CNC2=C1C(=O)NC(N)=N2.NC1=NC=NC2=C1N=CN2[C@@H]1O[C@H](COP(=O)([O-])[O-])[C@@H](O)[C@H]1O.[H+]
Status: approved, chemically balanced.
Cross-references: MetaCyc RXN-25374
Comment: RHEA:85187 part of RHEA:27982

- Pseudomonas putida (Arthrobacter siderocapsulatus): queC, 7-cyano-7-deazaguanine synthase (Q9WWW8; physiological direction left-to-right; by sequence model)
- Pseudomonas putida (strain ATCC 47054 / DSM 6125 / CFBP 8728 / NCIMB 11950 / KT2440): queC, 7-cyano-7-deazaguanine synthase (Q88NI3; physiological direction left-to-right; by sequence model)
- Pseudomonas putida (strain ATCC 700007 / DSM 6899 / JCM 31910 / BCRC 17059 / LMG 24140 / F1): queC, 7-cyano-7-deazaguanine synthase (A5VZV6; physiological direction left-to-right; by sequence model)
- Pseudomonas putida (strain GB-1): queC, 7-cyano-7-deazaguanine synthase (B0KTI3; physiological direction left-to-right; by sequence model)
- Pseudomonas putida (strain W619): queC, 7-cyano-7-deazaguanine synthase (B1JD61; physiological direction left-to-right; by sequence model)
- Pseudomonas savastanoi pv. phaseolicola (strain 1448A / Race 6) (Pseudomonas syringae pv. phaseolicola (strain 1448A / Race 6)): queC, 7-cyano-7-deazaguanine synthase (Q48FD4; physiological direction left-to-right; by sequence model)
- Pseudomonas syringae pv. syringae (strain B728a): queC, 7-cyano-7-deazaguanine synthase (Q4ZWK2; physiological direction left-to-right; by sequence model)
- Pseudomonas syringae pv. tomato (strain ATCC BAA-871 / DC3000): queC, 7-cyano-7-deazaguanine synthase (Q87Y44; physiological direction left-to-right; by sequence model)
- Psychrobacter arcticus (strain DSM 17307 / VKM B-2377 / 273-4): queC, 7-cyano-7-deazaguanine synthase (Q4FTN4; physiological direction left-to-right; by sequence model)
- Psychrobacter cryohalolentis (strain ATCC BAA-1226 / DSM 17306 / VKM B-2378 / K5): queC, 7-cyano-7-deazaguanine synthase (Q1QCP3; physiological direction left-to-right; by sequence model)
- Psychrobacter sp. (strain PRwf-1): queC, 7-cyano-7-deazaguanine synthase (A5WGB5; physiological direction left-to-right; by sequence model)
- Psychromonas ingrahamii (strain DSM 17664 / CCUG 51855 / 37): queC, 7-cyano-7-deazaguanine synthase (A1STX3; physiological direction left-to-right; by sequence model)
- Pyrobaculum aerophilum (strain ATCC 51768 / DSM 7523 / JCM 9630 / CIP 104966 / NBRC 100827 / IM2): queC, 7-cyano-7-deazaguanine synthase (Q8ZVX7; physiological direction left-to-right; by sequence model)
- Pyrococcus abyssi (strain GE5 / Orsay): queC, 7-cyano-7-deazaguanine synthase (Q9V2I3; physiological direction left-to-right; by sequence model)
- Pyrococcus furiosus (strain ATCC 43587 / DSM 3638 / JCM 8422 / Vc1): queC, 7-cyano-7-deazaguanine synthase (Q8U4N3; physiological direction left-to-right; by sequence model)
- Pyrococcus horikoshii (strain ATCC 700860 / DSM 12428 / JCM 9974 / NBRC 100139 / OT-3): queC, 7-cyano-7-deazaguanine synthase (O57836; physiological direction left-to-right; by sequence model)
- Ralstonia nicotianae (strain ATCC BAA-1114 / GMI1000) (Ralstonia solanacearum): queC, 7-cyano-7-deazaguanine synthase (Q8Y1F2; physiological direction left-to-right; by sequence model)
- Ralstonia pickettii (strain 12J): queC, 7-cyano-7-deazaguanine synthase (B2U7H6; physiological direction left-to-right; by sequence model)
- Rhizobium etli (strain ATCC 51251 / DSM 11541 / JCM 21823 / NBRC 15573 / CFN 42): queC, 7-cyano-7-deazaguanine synthase (Q2K3X0; physiological direction left-to-right; by sequence model)
- Rhizobium etli (strain CIAT 652): queC, 7-cyano-7-deazaguanine synthase (B3Q0Y0; physiological direction left-to-right; by sequence model)
- Rhizobium johnstonii (strain DSM 114642 / LMG 32736 / 3841) (Rhizobium leguminosarum bv. viciae): queC, 7-cyano-7-deazaguanine synthase (Q1MBE0; physiological direction left-to-right; by sequence model)
- Rhizobium leguminosarum bv. trifolii (strain WSM2304): queC, 7-cyano-7-deazaguanine synthase (B5ZR38; physiological direction left-to-right; by sequence model)
- Rhizobium meliloti (strain 1021) (Ensifer meliloti) (Sinorhizobium meliloti): queC, 7-cyano-7-deazaguanine synthase (Q92UN9; physiological direction left-to-right; by sequence model)
- Rhizobium rhizogenes (strain K84 / ATCC BAA-868) (Agrobacterium radiobacter): queC, 7-cyano-7-deazaguanine synthase (B9JLH9; physiological direction left-to-right; by sequence model)
- Rhizorhabdus wittichii (strain DSM 6014 / CCUG 31198 / JCM 15750 / NBRC 105917 / EY 4224 / RW1) (Sphingomonas wittichii): queC, 7-cyano-7-deazaguanine synthase (A5V652; physiological direction left-to-right; by sequence model)
- Rhodopirellula baltica (strain DSM 10527 / NCIMB 13988 / SH1): queC, 7-cyano-7-deazaguanine synthase (Q7UFU6; physiological direction left-to-right; by sequence model)
- Rhodopseudomonas palustris (strain ATCC BAA-98 / CGA009): queC, 7-cyano-7-deazaguanine synthase (Q6N608; physiological direction left-to-right; by sequence model)
- Rhodopseudomonas palustris (strain BisA53): queC, 7-cyano-7-deazaguanine synthase (Q07ML3; physiological direction left-to-right; by sequence model)
- Rhodopseudomonas palustris (strain BisB18): queC, 7-cyano-7-deazaguanine synthase (Q213Y7; physiological direction left-to-right; by sequence model)
- Rhodopseudomonas palustris (strain BisB5): queC, 7-cyano-7-deazaguanine synthase (Q136L0; physiological direction left-to-right; by sequence model)
- Rhodopseudomonas palustris (strain HaA2): queC2, 7-cyano-7-deazaguanine synthase 2 (Q2IUE0; physiological direction left-to-right; by sequence model); queC1, 7-cyano-7-deazaguanine synthase 1 (Q2IWJ9; physiological direction left-to-right; by sequence model)
- Rhodopseudomonas palustris (strain TIE-1): queC, 7-cyano-7-deazaguanine synthase (B3QKK5; physiological direction left-to-right; by sequence model)
- Rhodospirillum rubrum (strain ATCC 11170 / ATH 1.1.1 / DSM 467 / LMG 4362 / NCIMB 8255 / S1): queC, 7-cyano-7-deazaguanine synthase (Q2RSY8; physiological direction left-to-right; by sequence model)
- Rickettsia africae (strain ESF-5): queC, 7-cyano-7-deazaguanine synthase (C3PLH1; physiological direction left-to-right; by sequence model)
- Rickettsia akari (strain Hartford): queC, 7-cyano-7-deazaguanine synthase (A8GPK3; physiological direction left-to-right; by sequence model)
- Rickettsia bellii (strain OSU 85-389): queC, 7-cyano-7-deazaguanine synthase (A8GVR7; physiological direction left-to-right; by sequence model)
- Rickettsia bellii (strain RML369-C): queC, 7-cyano-7-deazaguanine synthase (Q1RJ87; physiological direction left-to-right; by sequence model)
- Rickettsia canadensis (strain McKiel): queC, 7-cyano-7-deazaguanine synthase (A8EZR4; physiological direction left-to-right; by sequence model)
- Rickettsia conorii (strain ATCC VR-613 / Malish 7): queC, 7-cyano-7-deazaguanine synthase (Q92GQ2; physiological direction left-to-right; by sequence model)
- Rickettsia felis (strain ATCC VR-1525 / URRWXCal2) (Rickettsia azadi): queC, 7-cyano-7-deazaguanine synthase (Q4UMZ0; physiological direction left-to-right; by sequence model)
- Rickettsia massiliae (strain Mtu5): queC, 7-cyano-7-deazaguanine synthase (A8F2I5; physiological direction left-to-right; by sequence model)
- Rickettsia peacockii (strain Rustic): queC, 7-cyano-7-deazaguanine synthase (C4K2L7; physiological direction left-to-right; by sequence model)
- Rickettsia prowazekii (strain Madrid E): queC, 7-cyano-7-deazaguanine synthase (Q9ZCM9; physiological direction left-to-right; by sequence model)
- Rickettsia rickettsii (strain Iowa): queC, 7-cyano-7-deazaguanine synthase (B0BUW5; physiological direction left-to-right; by sequence model)
- Rickettsia rickettsii (strain Sheila Smith): queC, 7-cyano-7-deazaguanine synthase (A8GTC6; physiological direction left-to-right; by sequence model)
- Rickettsia typhi (strain ATCC VR-144 / Wilmington): queC, 7-cyano-7-deazaguanine synthase (Q68W43; physiological direction left-to-right; by sequence model)
- Ruegeria pomeroyi (strain ATCC 700808 / DSM 15171 / DSS-3) (Silicibacter pomeroyi): queC, 7-cyano-7-deazaguanine synthase (Q5LM13; physiological direction left-to-right; by sequence model)
- Ruegeria sp. (strain TM1040) (Silicibacter sp.): queC, 7-cyano-7-deazaguanine synthase (Q1GEY7; physiological direction left-to-right; by sequence model)
- Ruthia magnifica subsp. Calyptogena magnifica: queC, 7-cyano-7-deazaguanine synthase (A1AWK9; physiological direction left-to-right; by sequence model)
- Saccharolobus solfataricus (strain ATCC 35092 / DSM 1617 / JCM 11322 / P2) (Sulfolobus solfataricus): queC, 7-cyano-7-deazaguanine synthase (Q981C9; physiological direction left-to-right; by sequence model)
- Saccharophagus degradans (strain 2-40 / ATCC 43961 / DSM 17024): queC, 7-cyano-7-deazaguanine synthase (Q21HP4; physiological direction left-to-right; by sequence model)
- Salmonella agona (strain SL483): queC, 7-cyano-7-deazaguanine synthase (B5EXJ5; physiological direction left-to-right; by sequence model)
- Salmonella arizonae (strain ATCC BAA-731 / CDC346-86 / RSK2980): queC, 7-cyano-7-deazaguanine synthase (A9MM16; physiological direction left-to-right; by sequence model)
- Salmonella choleraesuis (strain SC-B67): queC, 7-cyano-7-deazaguanine synthase (Q57SA8; physiological direction left-to-right; by sequence model)
- Salmonella dublin (strain CT_02021853): queC, 7-cyano-7-deazaguanine synthase (B5FKW0; physiological direction left-to-right; by sequence model)
- Salmonella enteritidis PT4 (strain P125109): queC, 7-cyano-7-deazaguanine synthase (B5QU45; physiological direction left-to-right; by sequence model)
- Salmonella gallinarum (strain 287/91 / NCTC 13346): queC, 7-cyano-7-deazaguanine synthase (B5R6V6; physiological direction left-to-right; by sequence model)
- Salmonella heidelberg (strain SL476): queC, 7-cyano-7-deazaguanine synthase (B4T9F0; physiological direction left-to-right; by sequence model)
- Salmonella newport (strain SL254): queC, 7-cyano-7-deazaguanine synthase (B4SWU8; physiological direction left-to-right; by sequence model)
- Salmonella paratyphi A (strain AKU_12601): queC, 7-cyano-7-deazaguanine synthase (B5BD76; physiological direction left-to-right; by sequence model)
- Salmonella paratyphi A (strain ATCC 9150 / SARB42): queC, 7-cyano-7-deazaguanine synthase (Q5PFP1; physiological direction left-to-right; by sequence model)
- Salmonella paratyphi B (strain ATCC BAA-1250 / SPB7): queC, 7-cyano-7-deazaguanine synthase (A9MWC2; physiological direction left-to-right; by sequence model)
- Salmonella paratyphi C (strain RKS4594): queC, 7-cyano-7-deazaguanine synthase (C0Q7Y0; physiological direction left-to-right; by sequence model)
- Salmonella schwarzengrund (strain CVM19633): queC, 7-cyano-7-deazaguanine synthase (B4TMD3; physiological direction left-to-right; by sequence model)
- Salmonella typhi: queC, 7-cyano-7-deazaguanine synthase (Q8XEU3; physiological direction left-to-right; by sequence model)
- Salmonella typhimurium (strain LT2 / SGSC1412 / ATCC 700720): queC, 7-cyano-7-deazaguanine synthase (Q7CR22; physiological direction left-to-right; by sequence model)
- Serratia proteamaculans (strain 568): queC, 7-cyano-7-deazaguanine synthase (A8GAR6; physiological direction left-to-right; by sequence model)
- Shewanella amazonensis (strain ATCC BAA-1098 / SB2B): queC, 7-cyano-7-deazaguanine synthase (A1S6M5; physiological direction left-to-right; by sequence model)
- Shewanella baltica (strain OS185): queC, 7-cyano-7-deazaguanine synthase (A6WN68; physiological direction left-to-right; by sequence model)
- Shewanella baltica (strain OS195): queC, 7-cyano-7-deazaguanine synthase (A9L185; physiological direction left-to-right; by sequence model)
- Shewanella baltica (strain OS223): queC, 7-cyano-7-deazaguanine synthase (B8E544; physiological direction left-to-right; by sequence model)
- Shewanella denitrificans (strain OS217 / ATCC BAA-1090 / DSM 15013): queC, 7-cyano-7-deazaguanine synthase (Q12MM8; physiological direction left-to-right; by sequence model)
- Shewanella frigidimarina (strain NCIMB 400): queC, 7-cyano-7-deazaguanine synthase (Q082U2; physiological direction left-to-right; by sequence model)
- Shewanella halifaxensis (strain HAW-EB4): queC, 7-cyano-7-deazaguanine synthase (B0TSC0; physiological direction left-to-right; by sequence model)
- Shewanella loihica (strain ATCC BAA-1088 / PV-4): queC, 7-cyano-7-deazaguanine synthase (A3QEN0; physiological direction left-to-right; by sequence model)
- Shewanella oneidensis (strain ATCC 700550 / JCM 31522 / CIP 106686 / LMG 19005 / NCIMB 14063 / MR-1): queC, 7-cyano-7-deazaguanine synthase (Q8EE85; physiological direction left-to-right; by sequence model)
- Shewanella pealeana (strain ATCC 700345 / ANG-SQ1): queC, 7-cyano-7-deazaguanine synthase (A8H532; physiological direction left-to-right; by sequence model)
- Shewanella piezotolerans (strain WP3 / JCM 13877): queC, 7-cyano-7-deazaguanine synthase (B8CM62; physiological direction left-to-right; by sequence model)
- Shewanella putrefaciens (strain CN-32 / ATCC BAA-453): queC, 7-cyano-7-deazaguanine synthase (A4Y6J4; physiological direction left-to-right; by sequence model)
- Shewanella sediminis (strain HAW-EB3): queC, 7-cyano-7-deazaguanine synthase (A8FUY4; physiological direction left-to-right; by sequence model)
- Shewanella sp. (strain ANA-3): queC, 7-cyano-7-deazaguanine synthase (A0KX75; physiological direction left-to-right; by sequence model)
- Shewanella sp. (strain MR-4): queC, 7-cyano-7-deazaguanine synthase (Q0HII5; physiological direction left-to-right; by sequence model)
- Shewanella sp. (strain MR-7): queC, 7-cyano-7-deazaguanine synthase (Q0HVF0; physiological direction left-to-right; by sequence model)
- Shewanella sp. (strain W3-18-1): queC, 7-cyano-7-deazaguanine synthase (A1RJY8; physiological direction left-to-right; by sequence model)
- Shigella boydii serotype 18 (strain CDC 3083-94 / BS512): queC, 7-cyano-7-deazaguanine synthase (B2U4P9; physiological direction left-to-right; by sequence model)
- Shigella boydii serotype 4 (strain Sb227): queC, 7-cyano-7-deazaguanine synthase (Q325F7; physiological direction left-to-right; by sequence model)
- Shigella dysenteriae serotype 1 (strain Sd197): queC, 7-cyano-7-deazaguanine synthase (Q32JK2; physiological direction left-to-right; by sequence model)
- Shigella flexneri: queC, 7-cyano-7-deazaguanine synthase (Q83M51; physiological direction left-to-right; by sequence model)
- Shigella flexneri serotype 5b (strain 8401): queC, 7-cyano-7-deazaguanine synthase (Q0T7D9; physiological direction left-to-right; by sequence model)
- Shigella sonnei (strain Ss046): queC, 7-cyano-7-deazaguanine synthase (Q3Z4V4; physiological direction left-to-right; by sequence model)
- Shouchella clausii (strain KSM-K16) (Alkalihalobacillus clausii): queC, 7-cyano-7-deazaguanine synthase (Q5WG41; physiological direction left-to-right; by sequence model)
- Sinorhizobium fredii (strain NBRC 101917 / NGR234): queC, 7-cyano-7-deazaguanine synthase (Q6W2G5; physiological direction left-to-right; by sequence model)
- Sodalis glossinidius (strain morsitans): queC, 7-cyano-7-deazaguanine synthase (Q2NV74; physiological direction left-to-right; by sequence model)
- Solidesulfovibrio magneticus (strain ATCC 700980 / DSM 13731 / RS-1) (Desulfovibrio magneticus): queC, 7-cyano-7-deazaguanine synthase (C4XPJ3; physiological direction left-to-right; by sequence model)
- Sphingopyxis alaskensis (strain DSM 13593 / LMG 18877 / RB2256) (Sphingomonas alaskensis): queC2, 7-cyano-7-deazaguanine synthase 2 (Q1GPS4; physiological direction left-to-right; by sequence model); queC1, 7-cyano-7-deazaguanine synthase 1 (Q1GTF3; physiological direction left-to-right; by sequence model)
- Staphylococcus aureus (strain COL): queC, 7-cyano-7-deazaguanine synthase (Q5HHV8; physiological direction left-to-right; by sequence model)
- Staphylococcus aureus (strain JH1): queC, 7-cyano-7-deazaguanine synthase (A6TZJ0; physiological direction left-to-right; by sequence model)
- Staphylococcus aureus (strain JH9): queC, 7-cyano-7-deazaguanine synthase (A5IQR6; physiological direction left-to-right; by sequence model)
- Staphylococcus aureus (strain MRSA252): queC, 7-cyano-7-deazaguanine synthase (Q6GIT0; physiological direction left-to-right; by sequence model)
- Staphylococcus aureus (strain MSSA476): queC, 7-cyano-7-deazaguanine synthase (Q6GBB8; physiological direction left-to-right; by sequence model)
- Staphylococcus aureus (strain MW2): queC, 7-cyano-7-deazaguanine synthase (Q7A1I5; physiological direction left-to-right; by sequence model)
- Staphylococcus aureus (strain Mu3 / ATCC 700698): queC, 7-cyano-7-deazaguanine synthase (A7WZJ4; physiological direction left-to-right; by sequence model)
- Staphylococcus aureus (strain Mu50 / ATCC 700699): queC, 7-cyano-7-deazaguanine synthase (Q99VR1; physiological direction left-to-right; by sequence model)
- Staphylococcus aureus (strain N315): queC, 7-cyano-7-deazaguanine synthase (Q7A6U7; physiological direction left-to-right; by sequence model)
- Staphylococcus aureus (strain NCTC 8325 / PS 47): queC, 7-cyano-7-deazaguanine synthase (Q2G1X6; physiological direction left-to-right; by sequence model)
- Staphylococcus aureus (strain Newman): queC, 7-cyano-7-deazaguanine synthase (A6QF21; physiological direction left-to-right; by sequence model)
- Staphylococcus aureus (strain USA300 / TCH1516): queC, 7-cyano-7-deazaguanine synthase (A8YZY3; physiological direction left-to-right; by sequence model)
- Staphylococcus aureus (strain USA300): queC, 7-cyano-7-deazaguanine synthase (Q2FIS8; physiological direction left-to-right; by sequence model)
- Staphylococcus aureus (strain bovine RF122 / ET3-1): queC, 7-cyano-7-deazaguanine synthase (Q2YSL9; physiological direction left-to-right; by sequence model)
- Staphylococcus epidermidis (strain ATCC 12228 / FDA PCI 1200): queC, 7-cyano-7-deazaguanine synthase (Q8CTH8; physiological direction left-to-right; by sequence model)
- Staphylococcus epidermidis (strain ATCC 35984 / DSM 28319 / BCRC 17069 / CCUG 31568 / BM 3577 / RP62A): queC, 7-cyano-7-deazaguanine synthase (Q5HR20; physiological direction left-to-right; by sequence model)
- Staphylococcus haemolyticus (strain JCSC1435): queC, 7-cyano-7-deazaguanine synthase (Q4L4D0; physiological direction left-to-right; by sequence model)
- Staphylococcus saprophyticus subsp. saprophyticus (strain ATCC 15305 / DSM 20229 / NCIMB 8711 / NCTC 7292 / S-41): queC, 7-cyano-7-deazaguanine synthase (Q49VQ7; physiological direction left-to-right; by sequence model)
- Stenotrophomonas maltophilia (strain K279a): queC, 7-cyano-7-deazaguanine synthase (B2FRM5; physiological direction left-to-right; by sequence model)
- Stenotrophomonas maltophilia (strain R551-3): queC, 7-cyano-7-deazaguanine synthase (B4ST23; physiological direction left-to-right; by sequence model)
- Streptococcus mutans serotype c (strain ATCC 700610 / UA159): queC, 7-cyano-7-deazaguanine synthase (Q8DUK7; physiological direction left-to-right; by sequence model)
- Streptococcus thermophilus (strain ATCC BAA-250 / LMG 18311): queC, 7-cyano-7-deazaguanine synthase (Q5M4S5; physiological direction left-to-right; by sequence model)
- Streptococcus thermophilus (strain ATCC BAA-491 / LMD-9): queC, 7-cyano-7-deazaguanine synthase (Q03L16; physiological direction left-to-right; by sequence model)
- Streptococcus thermophilus (strain CNRZ 1066): queC, 7-cyano-7-deazaguanine synthase (Q5M064; physiological direction left-to-right; by sequence model)
- Stutzerimonas stutzeri (strain A1501) (Pseudomonas stutzeri): queC, 7-cyano-7-deazaguanine synthase (A4VN94; physiological direction left-to-right; by sequence model)
- Sulfolobus acidocaldarius (strain ATCC 33909 / DSM 639 / JCM 8929 / NBRC 15157 / NCIMB 11770): queC, 7-cyano-7-deazaguanine synthase (Q4JBY3; physiological direction left-to-right; by sequence model)
- Sulfurihydrogenibium sp. (strain YO3AOP1): queC, 7-cyano-7-deazaguanine synthase (B2V5L9; physiological direction left-to-right; by sequence model)
- Sulfurimonas denitrificans (strain ATCC 33889 / DSM 1251) (Thiomicrospira denitrificans (strain ATCC 33889 / DSM 1251)): queC, 7-cyano-7-deazaguanine synthase (Q30RN3; physiological direction left-to-right; by sequence model)
- Sulfurisphaera tokodaii (strain DSM 16993 / JCM 10545 / NBRC 100140 / 7) (Sulfolobus tokodaii): queC2, 7-cyano-7-deazaguanine synthase 2 (Q96Y49; physiological direction left-to-right; by sequence model); queC1, 7-cyano-7-deazaguanine synthase 1 (Q96ZD9; physiological direction left-to-right; by similarity)
- Sulfurovum sp. (strain NBC37-1): queC, 7-cyano-7-deazaguanine synthase (A6Q9Q9; physiological direction left-to-right; by sequence model)
- Synechococcus elongatus (strain ATCC 33912 / PCC 7942 / FACHB-805) (Anacystis nidulans R2): queC, 7-cyano-7-deazaguanine synthase (Q31NK6; physiological direction left-to-right; by sequence model)
- Synechococcus sp. (strain ATCC 27144 / PCC 6301 / SAUG 1402/1) (Anacystis nidulans): queC, 7-cyano-7-deazaguanine synthase (Q5N5K7; physiological direction left-to-right; by sequence model)
- Synechococcus sp. (strain CC9311): queC, 7-cyano-7-deazaguanine synthase (Q0I671; physiological direction left-to-right; by sequence model)
- Synechococcus sp. (strain CC9605): queC, 7-cyano-7-deazaguanine synthase (Q3AGF3; physiological direction left-to-right; by sequence model)
- Synechococcus sp. (strain CC9902): queC, 7-cyano-7-deazaguanine synthase (Q3AUG1; physiological direction left-to-right; by sequence model)
- Synechococcus sp. (strain RCC307): queC, 7-cyano-7-deazaguanine synthase (A5GWT8; physiological direction left-to-right; by sequence model)
- Synechococcus sp. (strain WH7803): queC, 7-cyano-7-deazaguanine synthase (A5GPN0; physiological direction left-to-right; by sequence model)
- Synechocystis sp. (strain ATCC 27184 / PCC 6803 / Kazusa): queC, 7-cyano-7-deazaguanine synthase (Q55468; physiological direction left-to-right; by sequence model)
- Syntrophobacter fumaroxidans (strain DSM 10017 / MPOB): queC, 7-cyano-7-deazaguanine synthase (A0LJR5; physiological direction left-to-right; by sequence model)
- Syntrophotalea carbinolica (strain DSM 2380 / NBRC 103641 / GraBd1) (Pelobacter carbinolicus): queC, 7-cyano-7-deazaguanine synthase (Q3A090; physiological direction left-to-right; by sequence model)
- Syntrophus aciditrophicus (strain SB): queC, 7-cyano-7-deazaguanine synthase (Q2LVL3; physiological direction left-to-right; by sequence model)
- Thermococcus kodakarensis (strain ATCC BAA-918 / JCM 12380 / KOD1) (Pyrococcus kodakaraensis (strain KOD1)): queC, 7-cyano-7-deazaguanine synthase (Q5JHU5; physiological direction left-to-right; by sequence model)
- Thermoplasma acidophilum (strain ATCC 25905 / DSM 1728 / JCM 9062 / NBRC 15155 / AMRC-C165): queC, 7-cyano-7-deazaguanine synthase (Q9HJL6; physiological direction left-to-right; by sequence model)
- Thermoplasma volcanium (strain ATCC 51530 / DSM 4299 / JCM 9571 / NBRC 15438 / GSS1): queC, 7-cyano-7-deazaguanine synthase (Q979P0; physiological direction left-to-right; by sequence model)
- Thermosynechococcus vestitus (strain NIES-2133 / IAM M-273 / BP-1): queC, 7-cyano-7-deazaguanine synthase (Q8DI59; physiological direction left-to-right; by sequence model)
- Thiobacillus denitrificans (strain ATCC 25259 / T1): queC, 7-cyano-7-deazaguanine synthase (Q3SGT8; physiological direction left-to-right; by sequence model)
- Trichodesmium erythraeum (strain IMS101): queC, 7-cyano-7-deazaguanine synthase (Q114E1; physiological direction left-to-right; by sequence model)
- Trichormus variabilis (strain ATCC 29413 / PCC 7937) (Anabaena variabilis): queC, 7-cyano-7-deazaguanine synthase (Q3MAK6; physiological direction left-to-right; by sequence model)
- Verminephrobacter eiseniae (strain EF01-2): queC, 7-cyano-7-deazaguanine synthase (A1WSR5; physiological direction left-to-right; by sequence model)
- Vesicomyosocius okutanii subsp. Calyptogena okutanii (strain HA): queC, 7-cyano-7-deazaguanine synthase (A5CWP9; physiological direction left-to-right; by sequence model)
- Vibrio campbellii (strain ATCC BAA-1116): queC, 7-cyano-7-deazaguanine synthase (A7MW43; physiological direction left-to-right; by sequence model)
- Vibrio cholerae serotype O1 (strain ATCC 39315 / El Tor Inaba N16961): queC, 7-cyano-7-deazaguanine synthase (Q9KS93; physiological direction left-to-right; by sequence model)
- Vibrio cholerae serotype O1 (strain ATCC 39541 / Classical Ogawa 395 / O395): queC, 7-cyano-7-deazaguanine synthase (A5F8G4; physiological direction left-to-right; by sequence model)
- Vibrio cholerae serotype O1 (strain M66-2): queC, 7-cyano-7-deazaguanine synthase (C3LM61; physiological direction left-to-right; by sequence model)
- Vibrio parahaemolyticus serotype O3:K6 (strain RIMD 2210633): queC, 7-cyano-7-deazaguanine synthase (Q87P80; physiological direction left-to-right; by sequence model)
- Vibrio vulnificus (strain CMCP6): queC, 7-cyano-7-deazaguanine synthase (Q8D985; physiological direction left-to-right; by sequence model)
- Vibrio vulnificus (strain YJ016): queC, 7-cyano-7-deazaguanine synthase (Q7ML86; physiological direction left-to-right; by sequence model)
- Wolinella succinogenes (strain ATCC 29543 / DSM 1740 / CCUG 13145 / JCM 31913 / LMG 7466 / NCTC 11488 / FDC 602W) (Vibrio succinogenes): queC, 7-cyano-7-deazaguanine synthase (Q7M8H4; physiological direction left-to-right; by sequence model)
- Xanthomonas campestris pv. campestris (strain 8004): queC, 7-cyano-7-deazaguanine synthase (Q4UXK8; physiological direction left-to-right; by sequence model)
- Xanthomonas campestris pv. campestris (strain ATCC 33913 / DSM 3586 / NCPPB 528 / LMG 568 / P 25): queC, 7-cyano-7-deazaguanine synthase (Q8P6F6; physiological direction left-to-right; by sequence model)
- Xanthomonas campestris pv. campestris (strain B100): queC, 7-cyano-7-deazaguanine synthase (B0RPZ6; physiological direction left-to-right; by sequence model)
- Xanthomonas citri pv. citri (strain 306): queC, 7-cyano-7-deazaguanine synthase (Q8PHW1; physiological direction left-to-right; by sequence model)
- Xanthomonas euvesicatoria pv. vesicatoria (strain 85-10) (Xanthomonas campestris pv. vesicatoria): queC, 7-cyano-7-deazaguanine synthase (Q3BQG4; physiological direction left-to-right; by sequence model)
- Xanthomonas oryzae pv. oryzae (strain KACC10331 / KXO85): queC, 7-cyano-7-deazaguanine synthase (Q5H288; physiological direction left-to-right; by sequence model)
- Xanthomonas oryzae pv. oryzae (strain MAFF 311018): queC, 7-cyano-7-deazaguanine synthase (Q2P553; physiological direction left-to-right; by sequence model)
- Xanthomonas oryzae pv. oryzae (strain PXO99A): queC, 7-cyano-7-deazaguanine synthase (B2STI7; physiological direction left-to-right; by sequence model)
- Xylella fastidiosa (strain 9a5c): queC, 7-cyano-7-deazaguanine synthase (Q9PCC3; physiological direction left-to-right; by sequence model)
- Xylella fastidiosa (strain M12): queC, 7-cyano-7-deazaguanine synthase (B0U2I4; physiological direction left-to-right; by sequence model)
- Xylella fastidiosa (strain M23): queC, 7-cyano-7-deazaguanine synthase (B2I4Y4; physiological direction left-to-right; by sequence model)
- Xylella fastidiosa (strain Temecula1 / ATCC 700964): queC, 7-cyano-7-deazaguanine synthase (Q87CW1; physiological direction left-to-right; by sequence model)
- Yersinia enterocolitica serotype O:8 / biotype 1B (strain NCTC 13174 / 8081): queC, 7-cyano-7-deazaguanine synthase (A1JNM3; physiological direction left-to-right; by sequence model)
- Yersinia pestis: queC, 7-cyano-7-deazaguanine synthase (Q8ZC72; physiological direction left-to-right; by sequence model)
- Yersinia pestis (strain Pestoides F): queC, 7-cyano-7-deazaguanine synthase (A4TPD5; physiological direction left-to-right; by sequence model)
- Yersinia pestis bv. Antiqua (strain Angola): queC, 7-cyano-7-deazaguanine synthase (A9QZP5; physiological direction left-to-right; by sequence model)
- Yersinia pestis bv. Antiqua (strain Antiqua): queC, 7-cyano-7-deazaguanine synthase (Q1C4L5; physiological direction left-to-right; by sequence model)
- Yersinia pestis bv. Antiqua (strain Nepal516): queC, 7-cyano-7-deazaguanine synthase (Q1CL58; physiological direction left-to-right; by sequence model)
- Yersinia pseudotuberculosis serotype I (strain IP32953): queC, 7-cyano-7-deazaguanine synthase (Q66DS7; physiological direction left-to-right; by sequence model)
- Yersinia pseudotuberculosis serotype IB (strain PB1/+): queC, 7-cyano-7-deazaguanine synthase (B2K6W4; physiological direction left-to-right; by sequence model)
- Yersinia pseudotuberculosis serotype O:1b (strain IP 31758): queC, 7-cyano-7-deazaguanine synthase (A7FLB7; physiological direction left-to-right; by sequence model)
- Yersinia pseudotuberculosis serotype O:3 (strain YPIII): queC, 7-cyano-7-deazaguanine synthase (B1JHR4; physiological direction left-to-right; by sequence model)
- Zymomonas mobilis subsp. mobilis (strain ATCC 31821 / ZM4 / CP4): queC, 7-cyano-7-deazaguanine synthase (Q5NNR3; physiological direction left-to-right; by sequence model)

Literature: PMID:26228534, PMID:19354300
